# MSL1
Type: protein
Organism: Homo sapiens
Identifier: Q68DK7
Protein name: Male-specific lethal 1 homolog

Targets:
MSL1 is a component of MSL acetyltransferase (complex). PMID 16227571
MSL1 down-regulates the activity of H2BC21 by monoubiquitination at Lys35. PMID 21726816